TUT4 (Homo sapiens): relations recorded in Comparative Toxicogenomics Database
Pathway Commons computed the links between genes from records about chemicals. Many just mean that two genes share a chemical or a treatment in the cited papers.

TUT4 has its expression controlled by NOG [PMID 27188386]; PPARA [PMID 19710929].
TUT4 has its state changed by OGA.
TUT4 is affected by 4,4'-sulfonyldiphenol [PMID 31601247]; CGP 52608 [PMID 28238834]; FR900359 [PMID 37730182]; N(alpha)-methyl-L-tryptophan [PMID 31054353]; Nicotine [PMID 16949557]; aristolochic acid A [PMID 33212167]; atrazine [PMID 22378314]; benzo[a]pyrene [PMID 30157460]; benzo[a]pyrene diol epoxide I [PMID 19150397]; bisphenol A [PMID 20678512, 25181051, 29275510, 30816183, 31601247, 32528016 and 3 more]; copper(II) sulfate [PMID 19549813]; cyclosporin A [PMID 20106945]; diuron [PMID 35967413]; dorsomorphin [PMID 27188386]; doxorubicin [PMID 29803840]; enzyme inhibitor [PMID 23301498]; fulvestrant [PMID 31601247]; gold molecular entity [PMID 34973136]; pirinixic acid [PMID 19710929]; ribonucleotide; sunitinib [PMID 31533062]; trichostatin A [PMID 26272509, 27188386]; valproic acid [PMID 23179753, 24383497, 26272509, 27188386].
TUT4 is in a complex with RORA.